MNXR164252: prenyl-diphosphate:hapalindole U prenyltransferase (ambiguine H-forming)

Reaction: ambiguine H (MNXM102658) + diphosphate (MNXM11) = dimethylallyl diphosphate (MNXM132) + hapalindole U (MNXM746511)
Mass and charge balanced.
Compounds:
- ambiguine H (MNXM102658; chebi:65400), C26H32N2, charge 0, SMILES [C-]#[N+][C@@H]1[C@@H]2C3=C(C(C)(C)C=C)NC4=C3C(=CC=C4)C(C)(C)[C@H]2CC[C@]1(C)C=C
- diphosphate (MNXM11; chebi:33019), HO7P2, charge -3, SMILES [H]OP(=O)([O-])OP(=O)([O-])[O-]
- dimethylallyl diphosphate (MNXM132; chebi:57623), C5H9O7P2, charge -3, SMILES CC(C)=CCOP(=O)([O-])OP(=O)([O-])[O-]
- hapalindole U (MNXM746511; chebi:141613), C21H24N2, charge 0, SMILES [C-]#[N+][C@@H]1[C@@H]2C3=CNC4=C3C(=CC=C4)C(C)(C)[C@H]2CC[C@]1(C)C=C
EC numbers: 2.5.1.159 (hapalindole G dimethylallyltransferase); 2.5.1.M17

The same reaction in each source database:
- KEGG R13304 (prenyl-diphosphate:hapalindole U prenyltransferase (ambiguine H-forming)): Dimethylallyl diphosphate + Hapalindole U <=> Ambiguine H + Diphosphate
- MetaCyc RXN-19277: prenyl diphosphate + hapalindole U => ambiguine H + diphosphate
